L-tryptophan degradation via pyruvate pathway in Pasteurella multocida (strain Pm70)

Class: Amino-acid degradation

Sub-pathway: indole and pyruvate from L-tryptophan
Step 1 of 1: Tryptophanase, gene tnaA (PM1420), UniProt Q9CL27, EC 4.1.99.1
  L-tryptophan + H2O = indole + pyruvate + NH4(+) [RHEA:19553]
  Cofactors: pyridoxal 5'-phosphate
